Organism: Homo sapiens
Source: TRRUST v2
Content: regulatory links found by sentence-based text mining and checked by hand

Targets, direction not stated (2):
- EPAS1 (endothelial PAS domain protein 1): PMID 19755485
- HIF1A (hypoxia inducible factor 1 subunit alpha): PMID 19755485

Transcription factor: HIF3A (hypoxia inducible factor 3 subunit alpha)
